# Pesampator (USAN)
KEGG drug D12239

## Properties
* Formula: C18H20N2O4S2
* Exact mass: 392.0864
* Mol weight: 392.50

## Efficacy
* Antipsychotic, Anti-cognitive impairment agent, AMPA receptor allosteric modulator

## Pathways of the targets
* Neuroactive ligand-receptor interaction (hsa04080)
* Glutamatergic synapse (hsa04724)
* Dopaminergic synapse (hsa04728)

## Class
* Neuropsychiatric agent
* DG03344  AMPA receptor modulator

## Classification
* Drug groups > Neuropsychiatric agent > DG03344  AMPA receptor modulator
* Target-based classification of drugs > Ion channels > Ligand-gated ion channels > Glutamate (ionotropic), non-NMDA > GRIA

## Comment
* Treatment of cognitive impairment associated with schizophrenia

## Cross-references
* CAS: 1258963-59-5
* PubChem: 497620652
* PDB-CCD: XPF[PDBj]
